Pathway: brassinosteroid biosynthesis
Organism: Oryza sativa subsp. japonica (Rice)

Class: Plant hormone biosynthesis

Member: Cytochrome P450 724B1, gene CYP724B1 (Os04g0469800), UniProt Q6F4F5, EC 1.14.14.-
  campesterol + reduced [NADPH--hemoprotein reductase] + O2 => (22S)-22-hydroxycampesterol + oxidized [NADPH--hemoprotein reductase] + H2O + H(+) [RHEA:69835] PMID:16369540
  Cofactors: heme
  Location: Membrane; Single-pass membrane protein
  Evidence for the pathway: experimental (PMID:16369540)
Member: Cytochrome P450 85A1, gene CYP85A1 (Os03g0602300), UniProt Q8GSQ1, EC 1.14.14.-
  6-deoxoteasterone + reduced [NADPH--hemoprotein reductase] + O2 => 6alpha-hydroxyteasterone + oxidized [NADPH--hemoprotein reductase] + H2O + H(+) [RHEA:69959] PMID:12427982, PMID:12445121
  6alpha-hydroxytyphasterol + reduced [NADPH--hemoprotein reductase] + O2 => teasterone + oxidized [NADPH--hemoprotein reductase] + 2 H2O + H(+) [RHEA:69963] PMID:12427982, PMID:12445121
  3-dehydro-6-deoxoteasterone + reduced [NADPH--hemoprotein reductase] + O2 => 3-dehydro-6alpha-hydroxyteasterone + oxidized [NADPH--hemoprotein reductase] + H2O + H(+) [RHEA:69947] PMID:12427982, PMID:12445121
  3-dehydro-6alpha-hydroxyteasterone + reduced [NADPH--hemoprotein reductase] + O2 => 3-dehydroteasterone + oxidized [NADPH--hemoprotein reductase] + 2 H2O + H(+) [RHEA:69951] PMID:12427982, PMID:12445121
  6-deoxotyphasterol + reduced [NADPH--hemoprotein reductase] + O2 => 6alpha-hydroxytyphasterol + oxidized [NADPH--hemoprotein reductase] + H2O + H(+) [RHEA:69939] PMID:12427982, PMID:12445121
  6alpha-hydroxytyphasterol + reduced [NADPH--hemoprotein reductase] + O2 => typhasterol + oxidized [NADPH--hemoprotein reductase] + 2 H2O + H(+) [RHEA:69943] PMID:12427982, PMID:12445121
  3-dehydro-6-deoxoteasterone + 2 reduced [NADPH--hemoprotein reductase] + 2 O2 => 3-dehydroteasterone + 2 oxidized [NADPH--hemoprotein reductase] + 3 H2O + 2 H(+) [RHEA:70039] PMID:12427982, PMID:12445121
  6-deoxoteasterone + 2 reduced [NADPH--hemoprotein reductase] + 2 O2 => teasterone + 2 oxidized [NADPH--hemoprotein reductase] + 3 H2O + 2 H(+) [RHEA:70043] PMID:12427982, PMID:12445121
  6-deoxotyphasterol + 2 reduced [NADPH--hemoprotein reductase] + 2 O2 => typhasterol + 2 oxidized [NADPH--hemoprotein reductase] + 3 H2O + 2 H(+) [RHEA:70035] PMID:12427982, PMID:12445121
  Cofactors: heme
  Location: Membrane; Single-pass membrane protein
  Function: Catalyzes the C6-oxidation step in brassinosteroids biosynthesis (PubMed:12427982, PubMed:12445121). May convert 6-deoxoteasterone (6-deoxoTE) to teasterone (TE), 3-dehydro-6-deoxoteasterone (6-deoxo3DT, 6-deoxo3DHT) to 3-dehydroteasterone (3DT, 3-DHT), and 6-deoxotyphasterol (6-deoxoTY) to typhasterol (TY) (PubMed:12427982, PubMed:12445121). Involved in the organization and elongation of the leaf and stem cells (PubMed:12427982, PubMed:12445121). Not able to convert 6-deoxocastasterone (6-deoxoCS) and castasterone (CS) to brassinolide (BL) (PubMed:18656444).
  Evidence for the pathway: experimental (PMID:12427982, PMID:12445121)
Member: Cytochrome P450 90A3, gene CYP90A3 (Os11g0143200), UniProt Q2RAP4, EC 1.14.99.-
  Cofactors: heme
  Location: Membrane; Single-pass membrane protein
  Function: Catalyzes the C23-alpha-hydroxylation step in brassinosteroid biosynthesis (Probable). Converts 6-deoxocathasterone (6-deoxoCT) to 6-deoxoteasterone (6-deoxoTE) in the late C6-oxidation pathway and cathasterone (CT) to teasterone (TE) in the early C6-oxidation pathway of brassinolide (BL) biosynthesis (Probable).
  Evidence for the pathway: curator inference
Member: Cytochrome P450 90A4, gene CYP90A4 (Os12g0139300), UniProt Q5CCK1, EC 1.14.99.-
  Cofactors: heme
  Location: Cell membrane; Single-pass membrane protein
  Function: Catalyzes the C23-alpha-hydroxylation step in brassinosteroid biosynthesis (Probable). Converts 6-deoxocathasterone to 6-deoxoteasterone in the late C6-oxidation pathway and cathasterone to teasterone (TE) in the early C6-oxidation pathway of brassinolide (BL) biosynthesis (Probable).
  Evidence for the pathway: curator inference
Member: Steroid (22S)-hydroxylase, gene CYP90B2 (Os03g0227700), UniProt Q5CCK3, EC 1.14.14.178
  a C28-steroid + reduced [NADPH--hemoprotein reductase] + O2 => a (22S)-22-hydroxy C28-steroid + oxidized [NADPH--hemoprotein reductase] + H2O + H(+) [RHEA:70063] PMID:16369540
  campesterol + reduced [NADPH--hemoprotein reductase] + O2 => (22S)-22-hydroxycampesterol + oxidized [NADPH--hemoprotein reductase] + H2O + H(+) [RHEA:69835] PMID:16369540
  campestanol + reduced [NADPH--hemoprotein reductase] + O2 => 6-deoxycathasterone + oxidized [NADPH--hemoprotein reductase] + H2O + H(+) [RHEA:69831] PMID:16369540
  Cofactors: heme
  Location: Membrane; Single-pass membrane protein
  Evidence for the pathway: experimental (PMID:16369540)
Member: Cytochrome P450 90D2, gene CYP90D2 (Os01g0197100), UniProt Q94IW5, EC 1.14.19.-
  6-deoxoteasterone + reduced [NADPH--hemoprotein reductase] + O2 => 3-dehydro-6-deoxoteasterone + oxidized [NADPH--hemoprotein reductase] + 2 H2O + H(+) [RHEA:69983] PMID:14615594
  Cofactors: heme
  Location: Membrane; Single-pass membrane protein
  Evidence for the pathway: experimental (PMID:14615594)
